#; dppABCDE

Organism: Bacillus subtilis 168
Source: DBTBS 4.1

Genes; Synonyms; Direction; Genome position; function, COG ID and conserved groups, where given
dppA; dciAA; +; 1360401..1361225; COG2362E
dppB; dciAB; +; 1361242..1362168; COG0601EP
dppC; dciAC; +; 1362174..1363136; COG1173EP
dppD; dciAD; +; 1363141..1364148; COG0444EP
dppE; dciAE; +; 1364151..1365800; COG4166E
Operon evidence: Northern blotting (5.9 kb transcript)
Reference: Mathiopoulos C, et al. (1991), Yoshida K, et al. (2003)
Comments:
Binding factor
Regulation; Location; Absolute position; Binding seq.(cis-element); Experimental evidence
AbrB; Negative; -16:+18; 1360349..1360382; TTTAATATAATTTGTTAGAATATTCATAATTTAG
Slack FJ, et al. (1991): FT DB
CodY; Negative; -7:+31; 1360358..1360395; ATTTGTTAGAATATTCATAATTTAGTAAAAAAGGAGGA
Serror P, et al. (1996): GS FT
SigA; Promoter; -46:+19; 1360319..1360383; TTCCCAGTTATATTGCATTTTTCCTCTTTTTTTAATATAATTTGTTAGAATATTCATAATTTAGT
Slack FJ, et al. (1991): PE
Terminator sequence; Absolute position; Position from stop codon; Free energy [kcal/mol]
Downstream of
GGAAATACTGCTTCTTTATGCGAAGGAGCGGTATTTTTTCTCTTTCTT >>>>>>>>>>>> <<<<<<<<<<<<
dppE
